# (2S,3S)-3-Methylphenylalanine
KEGG compound C20895

Properties:
* Formula: C10H13NO2
* Exact mass: 179.0946
* Mol weight: 179.22

Reactions:
* (2S,3S)-3-Methylphenylalanine + 2-Oxoglutarate <=> (3S)-2-Oxo-3-phenylbutanoate + L-Glutamate (R10845, EC 2.6.1.107, 2.6.1.57)

Cross-references:
* PubChem: 254741358
* PDB-CCD: 41H[PDBj]
